UDP-α-D-galactose biosynthesis

Organism: Escherichia coli K-12 MG1655
Source: EcoCyc 27.1

Identifier: PWY-7344
Synonyms: UDP-D-galactose biosynthesis
Pathway class: UDP-sugar Biosynthesis
Part of: colanic acid building blocks biosynthesis
Linked pathways: UDP-α-D-glucose -> UDP-α-D-glucose biosynthesis

Summary:
UDP-α-D-galactose is the activated form of D-galactopyranose. While it is often produced as an intermediate of galactose catabolism (see D-galactose degradation I (Leloir pathway)), this nucleotide sugar is also involved in the production of many types of polysaccharides, glycans, and glycoconjugates in both prokaryotes and eukaryotes.

In prokaryotes, UDP-α-D-galactose is a common precursor for O-antigens and S-layer polysaccharides (see superpathway of UDP-glucose-derived O-antigen building blocks biosynthesis), protein glycosylation (see for example protein O-glycosylation (Neisseria)) and cell wall polymers (see mycolyl-arabinogalactan-peptidoglycan complex biosynthesis).

Steps:
1. UDP-α-D-glucose <=> UDP-α-D-galactose (EC 5.1.3.2; UDPGLUCEPIM-RXN)
   enzyme: UDP-glucose 4-epimerase, encoded by galE (b0759); cofactors: NAD+; inhibited by uridine-5'-diphosphate chloroacetol, P1-uridyl-P2-methyl diphosphate, 8-anilinonaphthalenesulfonate (competitive), p-(bromoacetamido)phenyl uridyl pyrophosphate (irreversible), UDP-6-deoxy-α-D-galactose (competitive), uridine-5'-diphosphate bromoacetol, P1-uridyl-P2-phenyl diphosphate (competitive), UMP (competitive); Km UDP-α-D-galactose 255 µM, UDP-α-D-galactose 140 µM, UDP-α-D-galactose 180 µM, UDP-α-D-galactose 200 µM, UDP-α-D-galactose 225 µM, UDP-α-D-galactose 160 µM; kcat UDP-α-D-galactose 750 /s, UDP-α-D-galactose 500 /s, UDP-α-D-galactose 760 /s, UDP-α-D-galactose 960 /s; evidence: experimental, PMID 4345584, 13914787, 14235524, 4941982, 4578944, 4346959, 1100620, 779771, 202302, 210796, 229891, 391265, 3277958, 2659075, 2186813, 1821806, 8241177, 7989316, 11380265. Note: The equilibrium ratio of UDP-glucose to UDP-galactose is approximately 3.5 [PMID 14235524].  The enzyme has low 4-epimerase activity with some monosaccharide substrates [PMID 20717852].

Genes (1): galE
